Source: MetaCyc pathway diagram

Processes:
1. taurine + H2O + A => A(H2) + sulfoacetaldehyde + ammonium
   catalysed by: taurine dehydrogenase; taurine dehydrogenase (TauX, TauY)

Pathway name: taurine degradation II

Identifier: PWY-1264
